NDP-4-oxo-6-deoxy-D-mannose <=> NDP-2,6-dideoxy-D-glycero-hex-2-enos-4-ulose
KEGG reaction R11431

[Equation]
NDP-4-oxo-6-deoxy-D-mannose <=> NDP-2,6-dideoxy-D-glycero-hex-2-enos-4-ulose

[Compounds]
NDP-4-oxo-6-deoxy-D-mannose (C21315, C11H19O14P2R)
NDP-2,6-dideoxy-D-glycero-hex-2-enos-4-ulose (C21316, C11H17O13P2R)

[Substrate-product pairs]
NDP-4-oxo-6-deoxy-D-mannose / NDP-2,6-dideoxy-D-glycero-hex-2-enos-4-ulose (RC01448)

[Pathways]
Biosynthesis of enediyne antibiotics (map01059)
Biosynthesis of secondary metabolites (map01110)

[Orthologs]
NDP-hexose 2,3-dehydratase (ncsC2, K21212)

[Comment]
proposed pathway
unclear reaction
